MNXR137358: Enoyl reductase TSC13

Reaction: C22-CoA + NADP(+) = trans-2-C22-CoA + NADPH
Not balanced or not checked.
Compounds:
- C22-CoA (MNXM10850; seedM:cpd16796)
- NADP(+) (MNXM5; chebi:58349), C21H25N7O17P3, charge -3, SMILES NC(=O)C1=CC=C[N+]([C@@H]2O[C@H](COP(=O)([O-])OP(=O)([O-])OC[C@H]3O[C@@H](N4C=NC5=C4N=CN=C5N)[C@H](OP(=O)([O-])[O-])[C@@H]3O)[C@@H](O)[C@H]2O)=C1
- trans-2-C22-CoA (MNXM13076; seedM:cpd16839)
- NADPH (MNXM738702; chebi:57783), C21H26N7O17P3, charge -4, SMILES NC(=O)C1=CN([C@@H]2O[C@H](COP(=O)([O-])OP(=O)([O-])OC[C@H]3O[C@@H](N4C=NC5=C4N=CN=C5N)[C@H](OP(=O)([O-])[O-])[C@@H]3O)[C@@H](O)[C@H]2O)C=CC1

The same reaction in each source database:
- ModelSEED rxn13103 (Enoyl reductase TSC13; TSC13_5): NADPH + H+ + trans-2-C22-CoA = NADP + C22-CoA
